Causal activity model. Organism: Danio rerio.

1. activity of six6b [mutant phenotype: PMID 24150847]
   is causally upstream of or within step 2 (cell population proliferation) [mutant phenotype: PMID 24150847]

2. cell population proliferation
   part of: camera-type eye development [PMID 24150847]

Gene products: six6b

Model: ZDB-PUB-131119-56